*Histidine Metabolism in Trypanosoma cruzi Dm28c
Subsystem of iIS312, a genome-scale metabolic model of Trypanosoma cruzi Dm28c. It holds 1 reaction and 1 gene.

reaction | equation | compartment | EC | gene rule | PMID
Histidyl-tRNA synthetase | ATP C10H12N5O13P3 + L-Histidine + TRNA(His) -> AMP C10H12N5O7P + L-Histidyl-tRNA(His) + Diphosphate | cytosol | 6.1.1.21 | TCDM_08465 | -